atrial natriuretic factor (4-23)
Rattus norvegicus, Comparative Toxicogenomics Database, MeSH C476020

Effects on cell and tissue processes:
- atrial natriuretic factor (4-23) results in decreased adenylate cyclase-activating G protein-coupled receptor signaling pathway, in Embryo, Mammalian, Muscle, Smooth, Vascular, Cell Line (PMID 16962941)
- atrial natriuretic factor (4-23) results in decreased adenylate cyclase-activating G protein-coupled receptor signaling pathway, in Aorta, Thoracic, Muscle, Smooth, Vascular, Cells, Cultured (PMID 18055527)
- Peroxynitrous Acid inhibits the reaction [atrial natriuretic factor (4-23) results in decreased adenylate cyclase-activating G protein-coupled receptor signaling pathway], in Aorta, Thoracic, Muscle, Smooth, Vascular, Cells, Cultured (PMID 18055527)
- S-Nitroso-N-Acetylpenicillamine inhibits the reaction [atrial natriuretic factor (4-23) results in decreased adenylate cyclase-activating G protein-coupled receptor signaling pathway], in Embryo, Mammalian, Muscle, Smooth, Vascular, Cell Line (PMID 16962941)
